cyhalothrin
Tribolium castaneum, Comparative Toxicogenomics Database, MeSH C037304

Cyhalothrin results in increased expression of mRNA:
- CYP4G7 (PMID 25607733)
